Relations of Homo sapiens LINC00937 in Comparative Toxicogenomics Database, through Pathway Commons

LINC00937 is affected by aldehyde [PMID 25014914]; bisphenol A [PMID 31715268]; butanal [PMID 26079696]; cisplatin [PMID 27392435]; nickel atom [PMID 25583101]; pentanal [PMID 26079696]; propanal [PMID 26079696]; silicon dioxide [PMID 23806026, 25895662].